(1S,4S)-Dihydrocarvone (cpd08269) in ModelSEED biochemistry

formula C10H16O, charge 0, mass 152.0; SMILES C=C(C)[C@H]1CC[C@H](C)C(=O)C1; InChIKey AZOCECCLWFDTAP-IUCAKERBSA-N

Synonyms: (-)-dihydrocarvone; (1S,4S)-menth-8-en-2-one; (1S,4S)-p-menth-8-en-2-one; (2S,5S)-2-methyl-5-(prop-1-en-2-yl)cyclohexanone; (2S,5S)-2-methyl-5-isopropenylcyclohexanone; (2S,5S)-5-isopropenyl-2-methylcyclohexanone; trans-p-menth-8-en-2-one

KEGG C11415; MetaCyc CPD-10041; ChEBI 168

Formed in:
- (1R,4S)-Iso-dihydrocarvone <=> (1S,4S)-Dihydrocarvone (rxn04247)
- (1S,2S,4S)-Dihydrocarveol => 2 H+ + (1S,4S)-Dihydrocarvone (rxn04249, EC 1.1.1.296)
- (1S,2R,4S)-Neo-dihydrocarveol => 2 H+ + (1S,4S)-Dihydrocarvone (rxn04251, EC 1.1.1.296)
- NAD + (1S,2S,4S)-Dihydrocarveol <=> NADH + H+ + (1S,4S)-Dihydrocarvone (rxn39699)
- NAD + (1S,2R,4S)-Neo-dihydrocarveol <=> NADH + H+ + (1S,4S)-Dihydrocarvone (rxn39701)
Consumed in:
- (1S,4S)-Dihydrocarvone => (3S,6S)-6-Isopropenyl-3-methyl-2-oxo-oxepanone (rxn04255, EC 1.14.13.105)
- NADPH + O2 + H+ + (1S,4S)-Dihydrocarvone => H2O + NADP + (3S,6S)-6-Isopropenyl-3-methyl-2-oxo-oxepanone (rxn39705)